Possible Homo sapiens genes, matched automatically to the figure's text: NT5C2, MAPK1, CREB3L3, CREB3L1, SRC, CREB3L2, MAPK8, MAPK11, CREB3L4, MAPK3, PDE1A, PDE4D, PDE6A, ATF1, PDE2A, PDE8A, PDE9A, PDE6C, MAPK9, MAPK10, MAPK12, CREM, SGCB, VASP, PDE4C, PDE3B, PDE1C, PDE6B, PDE3A, PDE7A, PDE1B, MAPK13, PDE8B, CREB3, PDE10A, ATF2, MAPK14, PDE11A, CREB1, CREB5, BAD, GRK1, PRKG1, PDE7B, PDE4A, PDE4B

Caption: . Schematic illustration of nitric oxide (NO)/cyclic guanosine monophosphate (cGMP) signaling pathway and its downstream effects. Activated cGMP-dependent protein kinase (PKG) by NO/cGMP signaling exerts diverse biological function by modulating its multiple downstream effectors in various cell types. PKG interacts with vasodilatory-stimulated phosphoprotein (VASP) to regulate cell adhesion and migration, inflammation and insulin sensitivity, as well as with survival molecules to regulate cell survival, and proliferation. PKG also exerts its role in angiogenesis and smooth muscle contractility via mitogen-activated protein kinase (MAPK) family. sGC, soluble guanylyl cyclase; PDE, phosphodiesterase; c-Src, proto-oncogene tyrosine-protein kinase c-Src; CREB, cyclic adenosine monophosphate (cAMP)-responsive element binding protein; RhoK, rho-associated protein kinase.
Paper: Role of NO/VASP Signaling Pathway against Obesity-Related Inflammation and Insulin Resistance. Yu Mi Kang, et al. Diabetes Metab J. 2017 Apr;41(2):89-95. PMC5409001, F1
Pathway figure: Role of NO/VASP Signaling Pathway against Obesity-Related Inflammation and Insulin Resistance
